Mirlet7f-1 (MGI:MGI:2676798)
GO-CAM causal activity model. Organism: Mus musculus.

Annotated activities:
- Mirlet7f-1 acts causally upstream of or within cellular senescence [direct assay: PMID 25751060]
- Mirlet7f-1 acts causally upstream of or within BMP signaling pathway [direct assay: PMID 19520079]
- Mirlet7f-1 acts causally upstream of or within long-term synaptic potentiation [expression pattern: PMID 25858512]
- Mirlet7f-1 acts causally upstream of or within cellular response to amino acid stimulus (occurs in liver) [direct assay: PMID 20548288]
Other statements:
- Mirlet7f-1 (part of RISC complex) [direct assay: PMID 23185045]